Reactions and enzymes of one metabolic pathway
1. aklavinone + NADPH + H+ + O2 = epsilon-rhodomycinone + NADP+ + H2O
   enzyme: aklavinone 12-hydroxylase (EC 1.14.13.180)
   note: natural substrates
   ids: KEGG R06683; MetaCyc RXN-14824; BRENDA BR50586
2. aklavinone + NADP+ = aklaviketone + NADPH + H+
   enzyme: aklaviketone reductase (EC 1.1.1.362)
   note: natural substrates
   ids: KEGG R06682; MetaCyc RXN-14818; BRENDA BR50595
3. S-adenosyl-L-methionine + carminomycin = S-adenosyl-L-homocysteine + daunorubicin
   enzyme: carminomycin 4-O-methyltransferase (EC 2.1.1.292)
   note: natural substrates
   ids: KEGG R06693; MetaCyc RXN-14828; BRENDA BR50635
4. S-adenosyl-L-methionine + aklanonate = S-adenosyl-L-homocysteine + methyl aklanonate
   enzyme: aklanonic acid methyltransferase (EC 2.1.1.288)
   note: natural substrates
   ids: KEGG R06680; MetaCyc RXN-14831; BRENDA BR50636
5. S-adenosyl-L-methionine + 13-dihydrocarminomycin = S-adenosyl-L-homocysteine + daunorubicinol
   enzyme: carminomycin 4-O-methyltransferase (EC 2.1.1.292)
   note: natural substrates
   ids: MetaCyc RXN-14833; BRENDA BS422040
6. S-adenosyl-L-methionine + 13-deoxycarminomycin = S-adenosyl-L-homocysteine + 13-deoxydaunorubicin
   enzyme: carminomycin 4-O-methyltransferase (EC 2.1.1.292)
   note: natural substrates
   ids: KEGG R06687; MetaCyc RXN-14826; BRENDA BS424026
7. 13-Dihydrocarminomycin + NADPH + H+ + Oxygen <=> Carminomycin + NADP+ + 2 H2O
   enzyme: 13-deoxydaunorubicin hydroxylase (EC 1.14.13.181)
   note: natural substrates
   ids: KEGG R06692; MetaCyc RXN-16479; BRENDA BS421771
8. 12-Deoxyaklanonic acid + Oxygen <=> Aklanonate + H2O
   enzyme:  (EC 1.13.12)
   note: monooxygenase, aknX, dnr/dauG; natural substrates
   ids: KEGG R06679; MetaCyc RXN-14854
9. epsilon-Rhodomycinone + dTDP-beta-L-daunosamine <=> Rhodomycin D + dTDP
   enzyme:  (EC 2.4.1)
   note: glycosyltransferase, dnrS+ dnrQ; natural substrates
   ids: KEGG R06684; MetaCyc RXN-14825
10. propanoyl-CoA + malonyl-CoA + holo acp domain within a [polyketide synthase] + H+ = 3,5,7,9,11,13,15,17,19-nonaoxohenicosanoyl-[acp] + CO2 + coenzyme A
   enzyme:  (EC 2.3.1)
   note: This is a hypothetical reaction, as the exact details have not been published |CITS: [10419974][12399480]|.; natural substrates, generic, polymer, protein
   ids: MetaCyc RXN-14846
11. 9-hydroxy-3,5,7,11,13,15,17,19-octaoxohenicosanoyl-[acp] = 6-[3-hydroxy-2-(3,5,7-trioxononanoyl)phenyl]-3,5-dioxohexanoate + holo acp domain within a [polyketide synthase] + H2O + H+
   enzyme:  (EC 4.2.1)
   note: natural substrates, generic, polymer, protein
   ids: MetaCyc RXN-14874
12. 9-hydroxy-3,5,7,11,13,15,17,19-octaoxohenicosanoyl-[acp] + NADP+ = 3,5,7,9,11,13,15,17,19-nonaoxohenicosanoyl-[acp] + NADPH + H+
   enzyme:  (EC 1.1.1)
   note: natural substrates
   ids: MetaCyc RXN-14875
13. aklaviketone = methyl aklanonate
   enzyme: aklanonic acid methyl ester cyclase (EC 5.5.1.23)
   note: natural substrates
   ids: KEGG R06681; MetaCyc RXN-14844; BRENDA BR50726
14. 13-deoxydaunorubicin + NADPH + H+ + O2 = 13-dihydrodaunorubicin + NADP+ + H2O
   enzyme: 13-deoxydaunorubicin hydroxylase (EC 1.14.13.181)
   note: natural substrates
   ids: KEGG R06688; MetaCyc RXN-14829; BRENDA BR50584
15. Rhodomycin D + H2O <=> 10-Carboxy-13-deoxycarminomycin + Methanol
   enzyme: no enzyme assigned;  (EC 3.1.1)
   note: 10-carbomethoxy-13-deoxycarminomycin esterase, dnrP; natural substrates
   ids: KEGG R06685; MetaCyc RXN-14856
16. 6-[3-hydroxy-2-(3,5,7-trioxononanoyl)phenyl]-3,5-dioxohexanoate = 12-deoxyaklanoate + H2O
   enzyme:  (EC 4.2.1)
   note: natural substrates
   ids: MetaCyc RXN-17998
17. 13-dihydrodaunorubicin + NADPH + H+ + O2 = daunorubicin + NADP+ + 2 H2O
   enzyme: 13-deoxydaunorubicin hydroxylase (EC 1.14.13.181)
   note: natural substrates
   ids: KEGG R06689; MetaCyc RXN-14830; BRENDA BR50585
18. 10-Carboxy-13-deoxycarminomycin <=> 13-Deoxycarminomycin + CO2
   enzyme:  (EC 4.1.1); no enzyme assigned
   note: 10-carbomethoxy-13-deoxycarminomycin esterase, dnrP; natural substrates
   ids: KEGG R06686; MetaCyc RXN-14827
19. 13-deoxycarminomycin + NADPH + H+ + O2 = 13-dihydrocarminomycin + NADP+ + H2O
   enzyme: 13-deoxydaunorubicin hydroxylase (EC 1.14.13.181)
   note: natural substrates
   ids: KEGG R06691; MetaCyc RXN-16478; BRENDA BS421769
Gene names in square brackets are Swiss-Prot proteins with that EC number.

Pathway: daunorubicin biosynthesis (MetaCyc pathway; reactions matched in BKMS-react)